STK11IP
Organism: Homo sapiens
Identifier: Q8N1F8
Protein name: Serine/threonine-protein kinase 11-interacting protein

Regulation collected from pathway and interaction resources:
1. STK11 (Serine/threonine-protein kinase STK11) acts on STK11IP [HPRD, NetPath, PhosphoPoint, SPIKE; PMID 11741830, 16189514]
2. AR (Androgen receptor) regulates transcription of STK11IP [HTRIdb; PMID 20610535]
3. Binding partners, no direction known: SMAD4 [BioGRID, CancerCellMap, Cui2007, HPRD, Lit-BM-17, NetPath, SPIKE, Wang; PMID 11741830, 21988832, 16189514]

Intercellular roles and location: ecm, extracellular, intracellular
NetPath pathways: Transforming growth factor beta (TGF-beta) receptor